MNXR115574: xenobiotic-transporting ATPase

Reaction: H(+) (MNXM1) [side 1] + ADP (MNXM40333) [side 1] + a xenobiotic (MNXM96994) [side 2] + phosphate (MNXM9) [side 1] = ATP (MNXM3) [side 1] + a xenobiotic (MNXM96994) [side 1] + H2O (WATER) [side 1]
Mass and charge balanced. Transport between compartments.
Compounds:
- H(+) (MNXM1; mnx:PROTON), H, charge 1, SMILES [H+]
- ADP (MNXM40333; chebi:456216), C10H12N5O10P2, charge -3, SMILES NC1=NC=NC2=C1N=CN2[C@@H]1O[C@H](COP(=O)([O-])OP(=O)([O-])[O-])[C@@H](O)[C@H]1O
- a xenobiotic (MNXM96994; metacycM:Xenobiotic)
- phosphate (MNXM9; chebi:43474), HO4P, charge -2, SMILES [H]OP(=O)([O-])[O-]
- ATP (MNXM3; chebi:30616), C10H12N5O13P3, charge -4, SMILES NC1=NC=NC2=C1N=CN2[C@@H]1O[C@H](COP(=O)([O-])OP(=O)([O-])OP(=O)([O-])[O-])[C@@H](O)[C@H]1O
- H2O (WATER; mnx:WATER), H2O, charge 0, SMILES [H]O[H]
EC numbers: 3.6.3.44 (Transferred entry: 7.6.2.2); 7.6.2.2 (ABC-type xenobiotic transporter)

The same reaction in each source database:
- MetaCyc 3.6.3.44-RXN: ATP [inside] + a xenobiotic [inside] + H2O [inside] => ADP [inside] + phosphate [inside] + a xenobiotic [outside]
- ModelSEED rxn18697 (xenobiotic-transporting ATPase; 3.6.3.44-RXN.ce; ATP phosphohydrolase (steroid-exporting); ATP phosphohydrolase (xenobiotic-exporting); MDR protein; P-glycoprotein; PDR protein; multidrug-resistance protein; pleiotropic-drug-resistance protein; steroid-transporting ATPase): H2O [inside] + ATP [inside] + Xenobiotic [inside] = ADP [inside] + Phosphate [inside] + H+ [inside] + Xenobiotic [outside]
